CD40
Organism: Homo sapiens
Identifier: P25942
Protein name: Tumor necrosis factor receptor superfamily member 5

Regulation collected from pathway and interaction resources:
CD40LG (CD40 ligand) activates CD40 [CellCall, CellChatDB, CellPhoneDB, CellTalkDB, Cui2007, DIP, DLRP, Fantom5, Guide2Pharma, HINT, HPMR, HPRD, ICELLNET, KEGG, KEGG-MEDICUS, Ramilowski2015, SIGNOR, SPIKE, STRING, UniProt, Wang, connectomeDB2020, iTALK, scConnect; PMID 10647992, 1374165, 7516405, 7543281, 1280226, 17567982, 21285457, 11163401, 12324477, 19426221, 17183360]
TRAF5 (TNF receptor-associated factor 5) inhibits CD40 [BioGRID, HINT, HPRD, InnateDB, SPIKE, Wang; PMID 8790348, 17332487, 20676093, 9511754, 9990007, 9718306, 16189514]
TNFSF13B (Tumor necrosis factor ligand superfamily member 13B) acts on CD40 [CellTalkDB, HINT; PMID 32103204, 16644731, 17567982]
JAK3 (Tyrosine-protein kinase JAK3) acts on CD40 [HPRD, InnateDB, PhosphoPoint, Wang; PMID 10395671, 9133417]
RIPK2 (Receptor-interacting serine/threonine-protein kinase 2) acts on CD40 [HPRD, PhosphoPoint, SPIKE; PMID 9642260, 16189514]
C4BPA (C4b-binding protein alpha chain) acts on CD40 [CellTalkDB, Cellinker, EMBRACE, Fantom5, ICELLNET, Ramilowski2015, STRING, Wang, connectomeDB2020, iTALK; PMID 12818164]
IL11RA (Interleukin-11 receptor subunit alpha) acts on CD40 [Cellinker; PMID 32589946]
LTB (Lymphotoxin-beta) activates CD40 [CellTalkDB, EMBRACE, Fantom5, HPMR, Ramilowski2015, Wang, connectomeDB2020, iTALK; PMID 7916655]
MAP3K8 (Mitogen-activated protein kinase kinase kinase 8) acts on CD40 [HPRD, PhosphoPoint; PMID 15670770]
SPI1 (Transcription factor PU.1) acts on CD40 [SPIKE; PMID 10823830]
Signalling regulators without a cited paper, each activates CD40: ADAM17, APP, CRP, FAIM, IFNG, IL18, IRF3, IRF6, TNFRSF10B [Wang]; SCYL1 [KEGG]
Signalling regulators without a cited paper, each inhibits CD40: ELANE, IL10, MYCN, SYT1 [Wang]
NFKB1 complex induces transcription of CD40 [ExTRI, GEREDB, TRRUST; PMID 10075983, 10430908, 11027342, 11313274, 11751910, 11830590, 11886848, 12193701, 12530984, 16020513, 17031478, 17513725, 17660512, 18694960, 19164127, 23990468, 7539000, 9733827]
NFKB1+NFKB2 complex induces transcription of CD40 [ExTRI, GEREDB, TRRUST; PMID 10075983, 10430908, 11027342, 11313274, 11751910, 11830590, 11886848, 12193701, 12530984, 16020513, 17031478, 17513725, 17660512, 18694960, 19164127, 23990468, 7539000, 9733827]
NFKB1+REL complex induces transcription of CD40 [ExTRI, GEREDB, TRRUST; PMID 10075983, 10430908, 11027342, 11313274, 11751910, 11830590, 11886848, 12193701, 12530984, 16020513, 17031478, 17513725, 17660512, 18694960, 19164127, 23990468, 7539000, 9733827]
NFKB1+RELA complex induces transcription of CD40 [ExTRI, GEREDB, TRRUST; PMID 10075983, 10430908, 11027342, 11313274, 11751910, 11830590, 11886848, 12193701, 12530984, 16020513, 17031478, 17513725, 17660512, 18694960, 19164127, 23990468, 7539000, 9733827]
NFKB1+RELB complex induces transcription of CD40 [ExTRI, GEREDB, TRRUST; PMID 10075983, 10430908, 11027342, 11313274, 11751910, 11830590, 11886848, 12193701, 12530984, 16020513, 17031478, 17513725, 17660512, 18694960, 19164127, 23990468, 7539000, 9733827]
NFKB2 complex induces transcription of CD40 [ExTRI, GEREDB, TRRUST; PMID 10075983, 10430908, 11027342, 11313274, 11751910, 11830590, 11886848, 12193701, 12530984, 16020513, 17031478, 17513725, 17660512, 18694960, 19164127, 23990468, 7539000, 9733827]
NFKB2+REL complex induces transcription of CD40 [ExTRI, GEREDB, TRRUST; PMID 10075983, 10430908, 11027342, 11313274, 11751910, 11830590, 11886848, 12193701, 12530984, 16020513, 17031478, 17513725, 17660512, 18694960, 19164127, 23990468, 7539000, 9733827]
NFKB2+RELA complex induces transcription of CD40 [ExTRI, GEREDB, TRRUST; PMID 10075983, 10430908, 11027342, 11313274, 11751910, 11830590, 11886848, 12193701, 12530984, 16020513, 17031478, 17513725, 17660512, 18694960, 19164127, 23990468, 7539000, 9733827]
NFKB2+RELB complex induces transcription of CD40 [ExTRI, GEREDB, TRRUST; PMID 10075983, 10430908, 11027342, 11313274, 11751910, 11830590, 11886848, 12193701, 12530984, 16020513, 17031478, 17513725, 17660512, 18694960, 19164127, 23990468, 7539000, 9733827]
REL complex induces transcription of CD40 [ExTRI, GEREDB, TRRUST; PMID 10075983, 10430908, 11027342, 11313274, 11751910, 11830590, 11886848, 12193701, 12530984, 16020513, 17031478, 17513725, 17660512, 18694960, 19164127, 23990468, 7539000, 9733827]
RELA complex induces transcription of CD40 [ExTRI, GEREDB, TRRUST; PMID 10075983, 10430908, 11027342, 11313274, 11751910, 11830590, 11886848, 12193701, 12530984, 16020513, 17031478, 17513725, 17660512, 18694960, 19164127, 23990468, 7539000, 9733827]
RELA+RELB complex induces transcription of CD40 [ExTRI, GEREDB, TRRUST; PMID 10075983, 10430908, 11027342, 11313274, 11751910, 11830590, 11886848, 12193701, 12530984, 16020513, 17031478, 17513725, 17660512, 18694960, 19164127, 23990468, 7539000, 9733827]
RELB complex induces transcription of CD40 [ExTRI, GEREDB, TRRUST; PMID 10075983, 10430908, 11027342, 11313274, 11751910, 11830590, 11886848, 12193701, 12530984, 16020513, 17031478, 17513725, 17660512, 18694960, 19164127, 23990468, 7539000, 9733827]
REL+RELA complex induces transcription of CD40 [ExTRI, GEREDB, TRRUST; PMID 10075983, 10430908, 11027342, 11313274, 11751910, 11830590, 11886848, 12193701, 12530984, 16020513, 17031478, 17513725, 17660512, 18694960, 19164127, 23990468, 7539000, 9733827]
REL+RELB complex induces transcription of CD40 [ExTRI, GEREDB, TRRUST; PMID 10075983, 10430908, 11027342, 11313274, 11751910, 11830590, 11886848, 12193701, 12530984, 16020513, 17031478, 17513725, 17660512, 18694960, 19164127, 23990468, 7539000, 9733827]
STAT1 (Signal transducer and activator of transcription 1-alpha/beta) induces transcription of CD40 [DoRothEA-A, ExTRI, ORegAnno, PAZAR, RegNetwork, TFactS, TRED, TRRUST, DoRothEA confidence A; PMID 10403401, 10823830, 15182726, 16020513, 16571771, 17507688, 17660512, 20006573]
NFKB1 (Nuclear factor NF-kappa-B p105 subunit) induces transcription of CD40 [ENCODE-proximal, ExTRI, KEGG, RegNetwork, TRED, TRRUST, DoRothEA confidence A; PMID 11027342, 11313274, 17031478, 17513725, 19164127, 9733827]
RELA (Transcription factor p65) induces transcription of CD40 [ExTRI, JASPAR, KEGG, TRRUST, DoRothEA confidence A; PMID 10075983, 11313274, 17031478, 19164127, 9733827]
SPI1 (Transcription factor PU.1) induces transcription of CD40 [DoRothEA-A, ExTRI, PAZAR, RegNetwork, TFactS, TRED, TRRD, TRRUST, DoRothEA confidence A; PMID 10823830, 11481336, 14962802, 19801646]
FOXO1 (Forkhead box protein O1) induces transcription of CD40 [TFactS; PMID 15632117, 20338229]
PPARG (Peroxisome proliferator-activated receptor gamma) represses transcription of CD40 [ExTRI, GEREDB, NTNU.Curated, RegNetwork, TRED, DoRothEA confidence D; PMID 14634082, 17183189]
RELB (Transcription factor RelB) induces transcription of CD40 [GEREDB, KEGG, RegNetwork, TRED, TRRUST, DoRothEA confidence A; PMID 11027342, 12530984]
STAT6 (Signal transducer and activator of transcription 6) induces transcription of CD40 [ARACNe-GTEx, ExTRI, TRRUST, DoRothEA confidence D; PMID 11086058, 19801646]
AKNA (Microtubule organization protein AKNA) induces transcription of CD40 [ExTRI, GOA; PMID 11268217]
IRF1 (Interferon regulatory factor 1) induces transcription of CD40 [ARACNe-GTEx, ExTRI, ReMap, TRRUST, DoRothEA confidence A; PMID 18694960]
NFKBIA (NF-kappa-B inhibitor alpha) represses transcription of CD40 [TRRUST; PMID 9733827]
NR3C2 (Mineralocorticoid receptor) induces transcription of CD40 [TRRUST, DoRothEA confidence D; PMID 16179010]
SPIB (Transcription factor Spi-B) induces transcription of CD40 [ARACNe-GTEx, ExTRI, TFactS, TRRD, TRRUST, DoRothEA confidence A; PMID 10823830]
TRAF6 (TNF receptor-associated factor 6) regulates transcription of CD40 [TRRUST; PMID 16143987]
TRERF1 (Transcriptional-regulating factor 1) represses transcription of CD40 [TRRUST, DoRothEA confidence D; PMID 18652845]
XRCC5 (DNA repair protein Ku80) regulates transcription of CD40 [TRRUST; PMID 17031478]
XRCC6 (DNA repair protein Ku70) regulates transcription of CD40 [TRRUST; PMID 17031478]
Transcription factors without a cited paper, each regulates transcription of CD40: IRF3 [ARACNe-GTEx, KEGG, DoRothEA confidence D]; STAT5A [ARACNe-GTEx, ReMap, RegNetwork, TRED, DoRothEA confidence B]
hsa-miR-503 targets the mRNA of CD40 [miRTarBase; PMID 22429276]
Small molecules without a cited paper, each acts on CD40: 2733335, 657237 [CancerDrugsDB]
Binding partners, no direction known: BIRC2 [HPRD, Wang; PMID 11562359]; BIRC3 [HPRD, Wang; PMID 11562359]; CAV1 [HPRD, InnateDB; PMID 14665433]; CBL [HPRD, InnateDB; PMID 12637493]; CD40 [HINT, NetPath; PMID 10518213, 27216500, 31382872, 38657446, 12207328]; CMTM6 [HINT, HuRI, IntAct; PMID 33961781, 32296183]; HSPA4 [HPRD, InnateDB; PMID 12356871]; HSPA8 [HPRD, InnateDB; PMID 12356871]; IL4R [HPRD, InnateDB, NetPath; PMID 12207328]; MS4A1 [HPRD, SPIKE; PMID 9933087, 16189514]; PIK3R1 [HPRD, Wang; PMID 12637493]; POU2F3 [KEGG]; SLC7A1 [HuRI, IntAct; PMID 32296183]; TDP2 [HPRD, Lit-BM-17, SPIKE, Wang; PMID 10764746, 16189514]; TRAF1 [HINT, HPRD, InnateDB, SPIKE, Wang; PMID 10318845, 17332487, 9718306, 10411888, 7527023, 16713569]; TRAF3IP2 [HPRD, InnateDB, SPIKE; PMID 12089335, 15485634, 16189514]; TRAF6 [BioGRID, Cui2007, ELM, HINT, HPRD, InnateDB, KEGG, LMPID, Lit-BM-17, SPIKE, Wang; PMID 12140561, 10318845, 10748240, 12637493, 16260598, 17332487, 20449947, 20676093, 24812060, 9384571, 9718306, 9990007, 10075662, 10411888, 12220533, 20614026, 21041727, 15485859, 16189514]; XRCC6 [HPRD, SPIKE; PMID 10514012, 16189514]

Intercellular roles and location: adhesion, cell surface, extracellular, intracellular, plasma membrane, plasma membrane transmembrane, receptor, secreted, transmembrane, transmembrane predicted
SIGNOR pathways: Multiple sclerosis; NF-KB Non Canonical
NetPath pathways: Interleukin-4 (IL-4); Interleukin-6 (IL-6)